cldn5a (ZFIN:ZDB-GENE-040426-2442)
GO-CAM causal activity model. Organism: Danio rerio.

Annotated activities:
- cldn5a acts causally upstream of or within establishment of endothelial barrier [PMID 20653957]
- cldn5a acts causally upstream of or within determination of left/right symmetry [PMID 28771527]
- cldn5a acts causally upstream of or within Kupffer's vesicle development [PMID 28771527]
- cldn5a acts causally upstream of or within determination of heart left/right asymmetry [PMID 28771527]
Other statements:
- cldn5a (located in apical junction complex) [PMID 20080584]